Ligand: PCDHA10
Organism: Homo sapiens
Protein name: Protocadherin alpha-10

Receptors in cell-cell communication lists:
ITGB1 (Integrin beta-1): listed by NicheNet v2
PCDHA10 (Protocadherin alpha-10): listed by CellChatDB v2; PCDH signalling; cell-cell contact; PMID 35253643, 32694982
PCDHGA1 (Protocadherin gamma-A1): listed by NicheNet v2
PCDHGA10 (Protocadherin gamma-A10): listed by NicheNet v2
PCDHGA11 (Protocadherin gamma-A11): listed by NicheNet v2
PCDHGA12 (Protocadherin gamma-A12): listed by NicheNet v2
PCDHGA2 (Protocadherin gamma-A2): listed by NicheNet v2
PCDHGA3 (Protocadherin gamma-A3): listed by NicheNet v2
PCDHGA4 (Protocadherin gamma-A4): listed by NicheNet v2
PCDHGA5 (Protocadherin gamma-A5): listed by NicheNet v2
PCDHGA6 (Protocadherin gamma-A6): listed by NicheNet v2
PCDHGA7 (Protocadherin gamma-A7): listed by NicheNet v2
PCDHGA8 (Protocadherin gamma-A8): listed by NicheNet v2
PCDHGA9 (Protocadherin gamma-A9): listed by NicheNet v2
PCDHGB1 (Protocadherin gamma-B1): listed by NicheNet v2
PCDHGB2 (Protocadherin gamma-B2): listed by NicheNet v2
PCDHGB3 (Protocadherin gamma-B3): listed by NicheNet v2
PCDHGB4 (Protocadherin gamma-B4): listed by NicheNet v2
PCDHGB5 (Protocadherin gamma-B5): listed by NicheNet v2
PCDHGB6 (Protocadherin gamma-B6): listed by NicheNet v2
PCDHGB7 (Protocadherin gamma-B7): listed by NicheNet v2
PCDHGC3 (Protocadherin gamma-C3): listed by NicheNet v2
PCDHGC4 (Protocadherin gamma-C4): listed by NicheNet v2
PCDHGC5 (Protocadherin gamma-C5): listed by NicheNet v2